# C1x-C1y:*-O1a:C1y+C2y-C1y+C2y
KEGG reaction class RC02085 (atom-type changes at the reaction centre, the different atoms and the matched atoms)

Substrate-product pairs
  5a,11a-Dehydrotetracycline / 5a,11a-Dehydrooxytetracycline
  Myxol / 4-Hydroxymyxol

Reactions
  Myxol <=> 4-Hydroxymyxol (R07550)
  5a,11a-Dehydrotetracycline + NADPH + H+ + Oxygen <=> 5a,11a-Dehydrooxytetracycline + NADP+ + H2O (R09198)

Pathways
  Tetracycline biosynthesis (rn00253)
  Biosynthesis of type II polyketide products (rn01057)
  Metabolic pathways (rn01100)
  Biosynthesis of secondary metabolites (rn01110)

Orthologs
  anhydrotetracycline 6-monooxygenase / 5a,11a-dehydrotetracycline 5-monooxygenase [EC:1.14.13.38 1.14.13.234] (K14256)
